# Cushing syndrome - Homo sapiens (human)
KEGG pathway hsa04934
Organism: Homo sapiens (human) (Eukaryotes > Animals > Mammals > Primates)
Class: Human Diseases > Endocrine and metabolic disease

Cushing syndrome (CS) is a rare disorder resulting from prolonged exposure to excess glucocorticoids via exogenous and endogenous sources. The typical clinical features of CS are related to hypercortisolism and include accumulation of central fat, moon facies, neuromuscular weakness, osteoporosis or bone fractures, metabolic complications, and mood changes. Traditionally, endogenous CS is classified as adrenocorticotropic hormone (ACTH)-dependent (about 80%) or ACTH- independent (about 20%). Among ACTH-dependent forms, pituitary corticotroph adenoma (Cushing's disease) is most common. Most pituitary tumors are sporadic, resulting from monoclonal expansion of a single mutated cell. Recently recurrent activating somatic driver mutations in the ubiquitin-specific protease 8 gene (USP8) were identified in almost half of corticotroph adenoma. Germline mutations in MEN1 (encoding menin), AIP (encoding aryl-hydrocarbon receptor-interacting protein), PRKAR1A (encoding cAMP-dependent protein kinase type I alpha regulatory subunit) and CDKN1B (encoding cyclin-dependent kinase inhibitor 1B; also known as p27 Kip1) have been identified in familial forms of pituitary adenomas. However, the frequency of familial pituitary adenomas is less than 5% in patients with pituitary adenomas. Among ACTH-independent CS, adrenal adenoma is most common. Rare adrenal causes of CS include primary bilateral macronodular adrenal hyperplasia (BMAH) or primary pigmented nodular adrenocortical disease (PPNAD).

Interactions and regulation
* Key: -> activation, -| inhibition, => induced expression, =| repressed expression, --- binding, -+- dissociation, ..> indirect effect, -/- lost interaction, ... state change.
* CRH -> CRHR1/CRHR2
* CRHR1/CRHR2 -> GNAS
* GNAS -> ADCY1 group (ADCY1, ADCY2, ADCY3, ADCY5, ADCY6, ADCY7, ADCY8, ADCY9, ADCY4)
* ADCY1 group -> 3',5'-Cyclic AMP
* 3',5'-Cyclic AMP -> PRKACA/PRKACB/PRKACG
* PRKACA/PRKACB/PRKACG -> CACNA1C group (CACNA1C, CACNA1D, CACNA1F, CACNA1S)
* PRKACA/PRKACB/PRKACG -> RAP1A/RAP1B; CREB3 group (CREB3, CREB1, ATF2, ATF6B, CREB3L4, ATF4, CREB3L2, CREB3L3, CREB3L1, CREB5) (phosphorylation)
* RAP1A/RAP1B -> BRAF
* BRAF -> MAP2K1/MAP2K2 (phosphorylation)
* MAP2K1/MAP2K2 -> MAPK1/MAPK3 (phosphorylation)
* MAPK1/MAPK3 -> NR4A1 (phosphorylation)
* NR4A1 => POMC
* CREB3 group => POMC
* the complex of MEN1 + WDR5 group (WDR5, KMT2A, WDR5B, RBBP5, KMT2D, ASH2L) => CDKN2C; CDKN2B; CDKN2A; CDKN1B
* CDKN2A -| the complex of CCND1 + CDK4/CDK6
* the complex of CCND1 + CDK4/CDK6 phosphorylates RB1
* RB1 -/- E2F1/E2F2/E2F3
* CDKN2B -| the complex of CCND1 + CDK4/CDK6
* CDKN2C -| the complex of CCND1 + CDK4/CDK6
* CDKN1B -| the complex of CDK2 + CCNE1/CCNE2
* the complex of CDK2 + CCNE1/CCNE2 phosphorylates RB1
* RASD1 -/- GNAI1/GNAI2/GNAI3
* GNAI1/GNAI2/GNAI3 -| ADCY1 group
* Calcium cation -> CAMK2A group (CAMK2A, CAMK2B, CAMK2D, CAMK2G)
* CAMK2A group -> RAP1A/RAP1B
* 2,3,7,8-Tetrachlorodibenzodioxin --- the complex of AHR + AIPL1/AIP
* the complex of AHR + ARNT => CDKN1B
* CDKN1A -| the complex of CDK2 + CCNE1/CCNE2
* USP8 -> EGFR
* EGFR -> MAPK1/MAPK3 (indirect effect)
* POMC -> the complex of MRAP + MC2R
* AGT -> AGTR1
* AGTR1 -> GNA11/GNAQ
* GNA11/GNAQ -> PLCB1 group (PLCB1, PLCB2, PLCB3, PLCB4)
* PLCB1 group -> D-myo-Inositol 1,4,5-trisphosphate
* D-myo-Inositol 1,4,5-trisphosphate -> ITPR1/ITPR2/ITPR3
* MC2R -> GNAS
* PRKACA/PRKACB/PRKACG -| KCNK2
* PRKACA/PRKACB/PRKACG -> NR5A1; NR4A1; SP1; PBX1; CREB3 group
* NR5A1 => CYP11B1; CYP17A1; STAR; NCEH1
* CREB3 group => STAR; CYP11B1; CYP17A1; NCEH1
* PBX1 => CYP11B1; CYP17A1; STAR; NCEH1
* SP1 => CYP11B1; CYP17A1; STAR; NCEH1
* NR4A1 => CYP11B1; CYP17A1; STAR; NCEH1
* Calcium cation -| KCNK2
* WNT16 group (WNT16, WNT4, WNT1, WNT2, WNT3, WNT5A, WNT6, WNT7A, WNT7B, WNT8A, WNT8B, WNT10B, WNT11, WNT2B, WNT9A, WNT9B, WNT10A, WNT5B, WNT3A) -> FZD10 group (FZD10, FZD2, FZD5, FZD3, FZD1, FZD4, FZD6, FZD7, FZD8, FZD9)
* FZD10 group -> DVL1/DVL2/DVL3
* DVL1/DVL2/DVL3 -| GSK3B
* GSK3B -| the complex of APC2/APC + AXIN1/AXIN2 + CTNNB1 (phosphorylation)
* the complex of APC2/APC + AXIN1/AXIN2 + CTNNB1 -> LEF1 group (LEF1, TCF7, TCF7L2, TCF7L1)

Genes
* CDK2 (1017): cyclin dependent kinase 2 [K02206; EC 2.7.11.22]
* CDK4 (1019): cyclin dependent kinase 4 [K02089; EC 2.7.11.22]
* CDK6 (1021): cyclin dependent kinase 6 [K02091; EC 2.7.11.22]
* CDKN1A (1026): cyclin dependent kinase inhibitor 1A [K06625]
* CDKN1B (1027): cyclin dependent kinase inhibitor 1B [K06624]
* CDKN2A (1029): cyclin dependent kinase inhibitor 2A [K06621]
* APC2 (10297): APC regulator of Wnt signaling pathway 2 [K02085]
* CDKN2B (1030): cyclin dependent kinase inhibitor 2B [K04685]
* CDKN2C (1031): cyclin dependent kinase inhibitor 2C [K06622]
* CREB3 (10488): cAMP responsive element binding protein 3 [K09048]
* ADCY1 (107): adenylate cyclase 1 [K08041; EC 4.6.1.1]
* ADCY2 (108): adenylate cyclase 2 [K08042; EC 4.6.1.1]
* ADCY3 (109): adenylate cyclase 3 [K08043; EC 4.6.1.1]
* WDR5 (11091): WD repeat domain 5 [K14963]
* ADCY5 (111): adenylate cyclase 5 [K08045; EC 4.6.1.1]
* ADCY6 (112): adenylate cyclase 6 [K08046; EC 4.6.1.1]
* FZD10 (11211): frizzled class receptor 10 [K02842]
* ADCY7 (113): adenylate cyclase 7 [K08047; EC 4.6.1.1]
* ADCY8 (114): adenylate cyclase 8 [K08048; EC 4.6.1.1]
* ADCY9 (115): adenylate cyclase 9 [K08049; EC 4.6.1.1]
* CREB1 (1385): cAMP responsive element binding protein 1 [K05870]
* ATF2 (1386): activating transcription factor 2 [K04450]
* ATF6B (1388): activating transcription factor 6 beta [K09049]
* CRH (1392): corticotropin releasing hormone [K05256]
* CRHR1 (1394): corticotropin releasing hormone receptor 1 [K04578]
* CRHR2 (1395): corticotropin releasing hormone receptor 2 [K04579]
* CREB3L4 (148327): cAMP responsive element binding protein 3 like 4 [K09048]
* CTNNB1 (1499): catenin beta 1 [K02105]
* CYP11A1 (1583): cytochrome P450 family 11 subfamily A member 1 [K00498; EC 1.14.15.6]
* CYP11B1 (1584): cytochrome P450 family 11 subfamily B member 1 [K00497; EC 1.14.15.4]
* CYP17A1 (1586): cytochrome P450 family 17 subfamily A member 1 [K00512; EC 1.14.14.19, 1.14.14.32]
* CYP21A2 (1589): cytochrome P450 family 21 subfamily A member 2 [K00513; EC 1.14.14.16]
* AGT (183): angiotensinogen [K09821]
* AGTR1 (185): angiotensin II receptor type 1 [K04166]
* DVL1 (1855): dishevelled segment polarity protein 1 [K02353]
* DVL2 (1856): dishevelled segment polarity protein 2 [K02353]
* DVL3 (1857): dishevelled segment polarity protein 3 [K02353]
* E2F1 (1869): E2F transcription factor 1 [K06620, K17454]
* E2F2 (1870): E2F transcription factor 2 [K09389]
* E2F3 (1871): E2F transcription factor 3 [K06620]
* EGFR (1956): epidermal growth factor receptor [K04361; EC 2.7.10.1]
* AHR (196): aryl hydrocarbon receptor [K09093]
* ADCY4 (196883): adenylate cyclase 4 [K08044; EC 4.6.1.1]
* FH (2271): fumarate hydratase [K01679; EC 4.2.1.2]
* PLCB1 (23236): phospholipase C beta 1 [K05858; EC 3.1.4.11]
* AIPL1 (23746): AIP like 1 HSP90 co-chaperone [K17767]
* NR5A1 (2516): nuclear receptor subfamily 5 group A member 1 [K08560]
* FZD2 (2535): frizzled class receptor 2 [K02235]
* GNA11 (2767): G protein subunit alpha 11 [K04635]
* GNAI1 (2770): G protein subunit alpha i1 [K04630]
* GNAI2 (2771): G protein subunit alpha i2 [K04630]
* GNAI3 (2773): G protein subunit alpha i3 [K04630]
* GNAQ (2776): G protein subunit alpha q [K04634]
* GNAS (2778): GNAS complex locus [K04632]
* GSK3B (2932): glycogen synthase kinase 3 beta [K03083; EC 2.7.11.26]
* NR4A1 (3164): nuclear receptor subfamily 4 group A member 1 [K04465]
* APC (324): APC regulator of Wnt signaling pathway [K02085]
* HSD3B1 (3283): hydroxy-delta-5-steroid dehydrogenase, 3 beta- and steroid delta-isomerase 1 [K00070; EC 1.1.1.145, 5.3.3.1]
* HSD3B2 (3284): hydroxy-delta-5-steroid dehydrogenase, 3 beta- and steroid delta-isomerase 2 [K00070; EC 1.1.1.145, 5.3.3.1]
* ITPR1 (3708): inositol 1,4,5-trisphosphate receptor type 1 [K04958]
* ITPR2 (3709): inositol 1,4,5-trisphosphate receptor type 2 [K04959]
* ITPR3 (3710): inositol 1,4,5-trisphosphate receptor type 3 [K04960]
* KCNA4 (3739): potassium voltage-gated channel subfamily A member 4 [K04877]
* KCNK2 (3776): potassium two pore domain channel subfamily K member 2 [K04913]
* KCNK3 (3777): potassium two pore domain channel subfamily K member 3 [K04914]
* LDLR (3949): low density lipoprotein receptor [K12473]
* ARNT (405): aryl hydrocarbon receptor nuclear translocator [K09097]
* MC2R (4158): melanocortin 2 receptor [K04200]
* MEN1 (4221): menin 1 [K14970]
* KMT2A (4297): lysine methyltransferase 2A [K09186; EC 2.1.1.354]
* ATF4 (468): activating transcription factor 4 [K04374]
* PBX1 (5087): PBX homeobox 1 [K09355]
* PDE11A (50940): phosphodiesterase 11A [K13298; EC 3.1.4.17, 3.1.4.35]
* LEF1 (51176): lymphoid enhancer binding factor 1 [K04492]
* WNT16 (51384): Wnt family member 16 [K01558]
* PDE8A (5151): phosphodiesterase 8A [K18437; EC 3.1.4.53]
* RASD1 (51655): ras related dexamethasone induced 1 [K07843]
* PLCB2 (5330): phospholipase C beta 2 [K05858; EC 3.1.4.11]
* PLCB3 (5331): phospholipase C beta 3 [K05858; EC 3.1.4.11]
* PLCB4 (5332): phospholipase C beta 4 [K05858; EC 3.1.4.11]
* WNT4 (54361): Wnt family member 4 [K00408]
* POMC (5443): proopiomelanocortin [K05228]
* WDR5B (54554): WD repeat domain 5B [K14963]
* PRKACA (5566): protein kinase cAMP-activated catalytic subunit alpha [K04345; EC 2.7.11.11]
* PRKACB (5567): protein kinase cAMP-activated catalytic subunit beta [K04345; EC 2.7.11.11]
* PRKACG (5568): protein kinase cAMP-activated catalytic subunit gamma [K04345; EC 2.7.11.11]
* MAPK1 (5594): mitogen-activated protein kinase 1 [K04371; EC 2.7.11.24]
* MAPK3 (5595): mitogen-activated protein kinase 3 [K04371; EC 2.7.11.24]
* MAP2K1 (5604): mitogen-activated protein kinase kinase 1 [K04368; EC 2.7.12.2]
* MAP2K2 (5605): mitogen-activated protein kinase kinase 2 [K04369; EC 2.7.12.2]
* MRAP (56246): melanocortin 2 receptor accessory protein [K22398]
* NCEH1 (57552): neutral cholesterol ester hydrolase 1 [K14349; EC 3.1.1.-]
* RAP1A (5906): RAP1A, member of RAS oncogene family [K04353]
* RAP1B (5908): RAP1B, member of RAS oncogene family [K07836]
* RB1 (5925): RB transcriptional corepressor 1 [K06618]
* RBBP5 (5929): RB binding protein 5, histone lysine methyltransferase complex subunit [K14961]
* CCND1 (595): cyclin D1 [K04503]
* CREB3L2 (64764): cAMP responsive element binding protein 3 like 2 [K09048]
* SP1 (6667): Sp1 transcription factor [K04684]
* BRAF (673): B-Raf proto-oncogene, serine/threonine kinase [K04365; EC 2.7.11.1]
* STAR (6770): steroidogenic acute regulatory protein [K16931]
* TCF7 (6932): transcription factor 7 [K02620]
* TCF7L2 (6934): transcription factor 7 like 2 [K04491]
* WNT1 (7471): Wnt family member 1 [K03209]
* WNT2 (7472): Wnt family member 2 [K00182]
* WNT3 (7473): Wnt family member 3 [K00312]
* WNT5A (7474): Wnt family member 5A [K00444]
* WNT6 (7475): Wnt family member 6 [K00445]
* WNT7A (7476): Wnt family member 7A [K00572]
* WNT7B (7477): Wnt family member 7B [K00572]
* WNT8A (7478): Wnt family member 8A [K00714]
* WNT8B (7479): Wnt family member 8B [K00714]
* WNT10B (7480): Wnt family member 10B [K01357]
* WNT11 (7481): Wnt family member 11 [K01384]
* WNT2B (7482): Wnt family member 2B [K00182]
* WNT9A (7483): Wnt family member 9A [K01064]
* WNT9B (7484): Wnt family member 9B [K01064]
* CACNA1C (775): calcium voltage-gated channel subunit alpha1 C [K04850]
* CACNA1D (776): calcium voltage-gated channel subunit alpha1 D [K04851]
* CACNA1F (778): calcium voltage-gated channel subunit alpha1 F [K04853]
* CACNA1S (779): calcium voltage-gated channel subunit alpha1 S [K04857]
* FZD5 (7855): frizzled class receptor 5 [K02375]
* FZD3 (7976): frizzled class receptor 3 [K02329]
* ARMC5 (79798): armadillo repeat containing 5 [K22499]
* WNT10A (80326): Wnt family member 10A [K01357]
* KMT2D (8085): lysine methyltransferase 2D [K09187; EC 2.1.1.354]
* WNT5B (81029): Wnt family member 5B [K00444]
* CAMK2A (815): calcium/calmodulin dependent protein kinase II alpha [K04515; EC 2.7.11.17]
* CAMK2B (816): calcium/calmodulin dependent protein kinase II beta [K04515; EC 2.7.11.17]
* CAMK2D (817): calcium/calmodulin dependent protein kinase II delta [K04515; EC 2.7.11.17]
* CAMK2G (818): calcium/calmodulin dependent protein kinase II gamma [K04515; EC 2.7.11.17]
* AXIN1 (8312): axin 1 [K02157]
* AXIN2 (8313): axin 2 [K04385]
* FZD1 (8321): frizzled class receptor 1 [K02432]
* FZD4 (8322): frizzled class receptor 4 [K02354]
* FZD6 (8323): frizzled class receptor 6 [K02376]
* FZD7 (8324): frizzled class receptor 7 [K02432]
* FZD8 (8325): frizzled class receptor 8 [K02375]
* FZD9 (8326): frizzled class receptor 9 [K02842]
* TCF7L1 (83439): transcription factor 7 like 1 [K04490]
* CREB3L3 (84699): cAMP responsive element binding protein 3 like 3 [K09048]
* ORAI1 (84876): ORAI calcium release-activated calcium modulator 1 [K16056]
* PDE8B (8622): phosphodiesterase 8B [K18437; EC 3.1.4.53]
* CACNA1I (8911): calcium voltage-gated channel subunit alpha1 I [K04856]
* CACNA1H (8912): calcium voltage-gated channel subunit alpha1 H [K04855]
* CACNA1G (8913): calcium voltage-gated channel subunit alpha1 G [K04854]
* WNT3A (89780): Wnt family member 3A [K00312]
* CCNE1 (898): cyclin E1 [K06626]
* AIP (9049): AHR interacting HSP90 co-chaperone [K17767]
* ASH2L (9070): ASH2 like, histone lysine methyltransferase complex subunit [K14964]
* CREB3L1 (90993): cAMP responsive element binding protein 3 like 1 [K09048]
* USP8 (9101): ubiquitin specific peptidase 8 [K11839; EC 3.4.19.12]
* CCNE2 (9134): cyclin E2 [K06626]
* SCARB1 (949): scavenger receptor class B member 1 [K13885]
* CREB5 (9586): cAMP responsive element binding protein 5 [K09047]

Compounds on the reference map, across all species
AMP; Calcium cation; Cholesterol; Potassium cation; Progesterone; 3',5'-Cyclic AMP; Cortisol; 17alpha-Hydroxyprogesterone; D-myo-Inositol 1,4,5-trisphosphate; Pregnenolone; 17alpha-Hydroxypregnenolone; 11-Deoxycortisol; 2,3,7,8-Tetrachlorodibenzodioxin

Network elements
* Mutation-inactivated MEN1 to transcription (N00290): (MEN1*+KMT2A) // (CDKN1B,CDKN2C)
* Mutation-inactivated AIP to AhR-mediated transcription (N00315): AIP* // AHR
* Mutation-inactivated CDKN1B to p27-cell cycle G1/S (N00316): CDKN1B* // (CCNE+CDK2) -> RB1 // E2F
* Mutation-activated USP8 to EGFR-ERK-ACTH signaling pathway (N00319): USP8* -> EGFR -> ERK1/2 -> ACTH
* Mutation-activated PRKACA to ACTH-cortisol signaling pathway (N00320): PRKACA* -> (NR5A1,NR4A1,SP1,PBX1,CREB) => (STAR,CYP11B1) -> Cortisol
* Mutation-activated GNAS to ACTH-cortisol signaling pathway (N00321): GNAS* -> ADCY -> cAMP -> PKA -> (NR5A1,NR4A1,SP1,PBX1,CREB) => (STAR,CYP11B1) -> Cortisol
* Mutation-inactivated PRKAR1A to ACTH-cortisol signaling pathway (N00322): (PRKAR1A*+PRKACA) -> (NR5A1,NR4A1,SP1,PBX1,CREB) => (STAR,CYP11B1) -> Cortisol
* Mutation-inactivated PDE11A/PDE8B to ACTH-cortisol signaling pathway (N00323): (PDE11A*,PDE8B*) // cAMP -> (PRKAR1A+PRKACA) -> (NR5A1,NR4A1,SP1,PBX1,CREB) => (STAR,CYP11B1) -> Cortisol
* Mutation-inactivated RASD1 to CRHR-PKA-ACTH signaling pathway (N00325): RASD1* // GNAI // ADCY -> cAMP -> PKA -> CREB -> ACTH
* Mutation-activated GNAS to CRHR-PKA-ACTH signaling pathway (N00326): GNAS* -> ADCY -> cAMP -> PKA -> CREB -> ACTH
* Mutation-inactivated PRKAR1A to CRHR-PKA-ACTH signaling pathway (N00327): CRH -> CRHR -> GNAS -> ADCY -> cAMP -> (PRKAR1A*+PRKACA) -> CREB -> ACTH

Diseases
* Cushing syndrome (H01431)

Drugs
* Mitotane (JAN/USP/INN); Trilostane (JAN/USAN); Levoketoconazole (USAN/INN)

Related pathways
* Citrate cycle (TCA cycle); Steroid hormone biosynthesis; Calcium signaling pathway; cAMP signaling pathway; Cell cycle; Wnt signaling pathway; Cortisol synthesis and secretion; Aldosterone-regulated sodium reabsorption

References
* Lacroix A et al. Cushing's syndrome. Lancet 386:913-27 (2015) doi:10.1016/S0140-6736(14)61375-1
* Xiong Q and Ge W. Gene mutations in Cushing's disease. Biomed Rep 5:277-282 (2016) doi:10.3892/br.2016.729
* Fukuoka H and Takahashi Y. The role of genetic and epigenetic changes in pituitary tumorigenesis. Neurol Med Chir (Tokyo) 54 Suppl 3:943-57 (2014) doi:10.2176/nmc.suppl.2014-3
* Quereda V and Malumbres M. Cell cycle control of pituitary development and disease. J Mol Endocrinol 42:75-86 (2009) doi:10.1677/JME-08-0146
* Caimari F and Korbonits M. Novel Genetic Causes of Pituitary Adenomas. Clin Cancer Res 22:5030-5042 (2016) doi:10.1158/1078-0432.CCR-16-0452
* Lecoq AL et al. Genetic mutations in sporadic pituitary adenomas--what to screen for? Nat Rev Endocrinol 11:43-54 (2015) doi:10.1038/nrendo.2014.181
* Hannah-Shmouni F et al. Alterations of Phosphodiesterases in Adrenocortical Tumors. Front Endocrinol (Lausanne) 7:111 (2016) doi:10.3389/fendo.2016.00111
* Melmed S. Pathogenesis of pituitary tumors. Nat Rev Endocrinol 7:257-66 (2011) doi:10.1038/nrendo.2011.40
* Daly AF et al. Genetic, molecular and clinical features of familial isolated pituitary adenomas. Horm Res 71 Suppl 2:116-22 (2009) doi:10.1159/000192448
* Albani A et al. Genetics of Cushing's disease. Clin Endocrinol (Oxf) 88:3-12 (2018) doi:10.1111/cen.13457
* Duan K et al. Clinicopathological correlates of adrenal Cushing's syndrome. Postgrad Med J 91:331-42 (2015) doi:10.1136/postgradmedj-2014-202612rep
* Drougat L et al. Genetics of primary bilateral macronodular adrenal hyperplasia: a model for early diagnosis of Cushing's syndrome? Eur J Endocrinol 173:M121-31 (2015) doi:10.1530/EJE-15-0532
* Stratakis CA and Boikos SA. Genetics of adrenal tumors associated with Cushing's syndrome: a new classification for bilateral adrenocortical hyperplasias. Nat Clin Pract Endocrinol Metab 3:748-57 (2007) doi:10.1038/ncpendmet0648
* Refojo D and Holsboer F. CRH signaling. Molecular specificity for drug targeting in the CNS. Ann N Y Acad Sci 1179:106-19 (2009) doi:10.1111/j.1749-6632.2009.04983.x
* Kovalovsky D et al. Activation and induction of NUR77/NURR1 in corticotrophs by CRH/cAMP: involvement of calcium, protein kinase A, and MAPK pathways. Mol Endocrinol 16:1638-51 (2002) doi:10.1210/mend.16.7.0863
* Lacroix A et al. Cushing's syndrome variants secondary to aberrant hormone receptors. Trends Endocrinol Metab 15:375-82 (2004) doi:10.1016/j.tem.2004.08.007
* Reincke M et al. Mutations in the deubiquitinase gene USP8 cause Cushing's disease. Nat Genet 47:31-8 (2015) doi:10.1038/ng.3166
* Kaiser UB. Cushing's disease: towards precision medicine. Cell Res 25:649-50 (2015) doi:10.1038/cr.2015.53
* Uzilov AV et al. Identification of a novel RASD1 somatic mutation in a USP8-mutated corticotroph adenoma. Cold Spring Harb Mol Case Stud 3:a001602 (2017) doi:10.1101/mcs.a001602
* Huang C et al. USP8 mutation in Cushing's disease. Oncotarget 6:18240-1 (2015) doi:10.18632/oncotarget.4856
* Theodoropoulou M et al. Decoding the genetic basis of Cushing's disease: USP8 in the spotlight. Eur J Endocrinol 173:M73-83 (2015) doi:10.1530/EJE-15-0320
* Yu L et al. ARMC5 mutations in familial and sporadic primary bilateral macronodular adrenal hyperplasia. PLoS One 13:e0191602 (2018) doi:10.1371/journal.pone.0191602
* Wu X and Hua X. Menin, histone h3 methyltransferases, and regulation of cell proliferation: current knowledge and perspective. Curr Mol Med 8:805-15 (2008) doi:10.2174/156652408786733702
* Ozfirat Z and Korbonits M. AIP gene and familial isolated pituitary adenomas. Mol Cell Endocrinol 326:71-9 (2010) doi:10.1016/j.mce.2010.05.001
